# ST14 mutation
KEGG variant 6768v1, Homo sapiens
Type: Loss of function
Gene: ST14  suppressor of tumorigenicity 14 protein

## Variations
mutations; OmimVar: 606797

## Networks
Cornified envelope formation (nt06545)

## Diseases
Autosomal recessive congenital ichthyosis (H00734)
Ichthyosis with hypotrichosis (H00739)

## References
Basel-Vanagaite L et al. Autosomal recessive ichthyosis with hypotrichosis caused by a mutation in ST14, encoding type II transmembrane serine protease matriptase. Am J Hum Genet 80:467-77 (2007) doi:10.1086/512487
